Organism: Mycobacterium ulcerans (strain Agy99)

Sub-pathway: L-isoleucine from 2-oxobutanoate
Step 2 of 4: Ketol-acid reductoisomerase (NADP(+)), gene ilvC (MUL_1949), UniProt A0PPY3, EC 1.1.1.86
  (2R)-2,3-dihydroxy-3-methylbutanoate + NADP(+) = (2S)-2-acetolactate + NADPH + H(+) [RHEA:22068]
  (2R,3R)-2,3-dihydroxy-3-methylpentanoate + NADP(+) = (S)-2-ethyl-2-hydroxy-3-oxobutanoate + NADPH + H(+) [RHEA:13493]
  Cofactors: Mg(2+)
  Evidence for the pathway: by sequence model
Step 3 of 4: Dihydroxy-acid dehydratase, gene ilvD (MUL_1082), UniProt A0PMV4, EC 4.2.1.9
  (2R)-2,3-dihydroxy-3-methylbutanoate => 3-methyl-2-oxobutanoate + H2O [RHEA:24809]
  (2R,3R)-2,3-dihydroxy-3-methylpentanoate => (S)-3-methyl-2-oxopentanoate + H2O [RHEA:27694]
  Cofactors: [2Fe-2S] cluster, Mg(2+)
  Evidence for the pathway: by sequence model

Pathway: L-isoleucine biosynthesis (amino-acid biosynthesis) in Mycobacterium ulcerans (strain Agy99).
